Compound: 3,5-Dinitrotoluene
KEGG compound C19410

Properties:
  Formula: C7H6N2O4
  Exact mass: 182.0328
  Mol weight: 182.13

Cross-references:
  CAS: 618-85-9
  PubChem: 124490082
  ChEBI: 82458
